MNXR177638: UdgB (ambiguous)

Reaction: Uracil + a 28S rRNA containing an apurinic site = a uracil in DNA
Not balanced or not checked.
EC numbers: 3.2.2.27 (uracil-DNA glycosylase)

The same reaction in each source database:
- ModelSEED rxn26015 (UdgB (ambiguous); RXN0-2584.c; UDG (ambiguous); uracil DNA glycohydrolase; uracil-DNA N-glycosylase; uracil-DNA deoxyribohydrolase (uracil-releasing); uracil-DNA glycosylase): DNA-with-Uracils = Uracil + AP-Site-Created
